Pathway figure: TIGAR maintains cell homeostasis
Paper: Structure, regulation, and biological functions of TIGAR and its role in diseases. Jie Tang, et al. Acta Pharmacol Sin. 2021 Oct;42(10):1547-1555. PMC8463536, F5

Caption: TIGAR inhibits glycolysis, directing glucose metabolism to PPP. TIGAR thus significantly reduces intracellular ROS, and promotes nucleotide synthesis and DNA damage repair. In addition to its enzymatic functions, TIGAR also has nonenzymatic functions, which affect the cell cycle, cell survival, inflammation, and mitochondrial function. TIGAR can also inhibit autophagy. These effects help maintain the energy metabolism and the stability of the internal environment. AKT protein kinase B, DDR DNA damage repair, glucose-6-P glucose-6-phosphate, G6PD glucose-6-phosphate dehydrogenase, GSSG oxidized glutathione, GSH reduced glutathione, HK hexokinase, H3K9 acetylation acetylation of histone H3 lysine residue 9, MTOR-S6KP70 rapamycin target protein-p70 ribosomal protein S6 kinase, tMCAO transient middle cerebral artery occlusion, NADPH nicotinamide adenine dinucleotide phosphate, NADP+ oxidized nicotinamide adenine dinucleotide phosphate, PPP pentose phosphate pathway, RB retinoblastoma tumor suppressor protein, ribose-5-P 5-ribose phosphate, ROS reactive oxygen species.
